Relations of Homo sapiens TFPI in PhosphoSitePlus, through Pathway Commons

TFPI has its phosphorylation controlled by CSNK2A1 [PMID 2122883].